Pathway: protoporphyrin-IX biosynthesis
Organism: Burkholderia thailandensis (strain ATCC 700388 / DSM 13276 / CCUG 48851 / CIP 106301 / E264)

Class: Porphyrin-containing compound metabolism

Sub-pathway: 5-aminolevulinate from L-glutamyl-tRNA(Glu)
Step 1 of 2: Glutamyl-tRNA reductase, gene hemA (BTH_I2929), UniProt Q2SUG3, EC 1.2.1.70
  (S)-4-amino-5-oxopentanoate + tRNA(Glu) + NADP(+) = L-glutamyl-tRNA(Glu) + NADPH + H(+) [RHEA:12344]
  Function: Catalyzes the NADPH-dependent reduction of glutamyl-tRNA(Glu) to glutamate 1-semialdehyde (GSA).
  Evidence for the pathway: by sequence model
Step 2 of 2: Glutamate-1-semialdehyde 2,1-aminomutase, gene hemL (BTH_I1543), UniProt Q2SYB2, EC 5.4.3.8
  (S)-4-amino-5-oxopentanoate = 5-aminolevulinate [RHEA:14265]
  Cofactors: pyridoxal 5'-phosphate
  Location: Cytoplasm
  Evidence for the pathway: by sequence model

Sub-pathway: coproporphyrinogen-III from 5-aminolevulinate
Step 2 of 4: Porphobilinogen deaminase, gene hemC (BTH_I0872), UniProt Q2T071, EC 2.5.1.61
  4 porphobilinogen + H2O = hydroxymethylbilane + 4 NH4(+) [RHEA:13185]
  Cofactors: dipyrromethane
  Evidence for the pathway: by sequence model
Step 4 of 4: Uroporphyrinogen decarboxylase, gene hemE (BTH_I3304), UniProt Q2STF3, EC 4.1.1.37
  uroporphyrinogen III + 4 H(+) = coproporphyrinogen III + 4 CO2 [RHEA:19865]
  Location: Cytoplasm
  Function: Catalyzes the decarboxylation of four acetate groups of uroporphyrinogen-III to yield coproporphyrinogen-III.
  Evidence for the pathway: by sequence model
